# LNX1 protein (gene LNX1, UniProt A4IFA2, BMDBP02508)

Organism: Bos taurus
Type: enzyme
General function: Involved in protein binding

## Associated metabolites
Zinc